One subsystem of iMM1415, a genome-scale metabolic model of Mus musculus: 3 reactions and 9 genes.

reaction | equation | compartment | EC | gene rule | PMID
Acyl-CoA dehydrogenase (butanoyl-CoA), mitochondrial | Butanoyl-CoA + FAD -> Crotonoyl-CoA + FADH2 | mitochondria | 1.3.99.3, 1.3.8.1, 1.3.99.-, 1.3.3.6, 1.3.8.7 | Acad10 or Acadsb or Acads or Acadm or Acad11 or Acad8 or Acad9 | -
3-hydroxybutyryl-CoA dehydratase, mitochondrial | Crotonoyl-CoA + H2O <-> (R)-3-Hydroxybutyryl-CoA | mitochondria | 4.2.1.55 | Echdc2 | -
3-Hydroxybutanoate:NAD+ oxidoreductase, mitochondria | (R)-3-Hydroxybutanoate + NAD+ <-> Acetoacetate + H+ + NADH | mitochondria | 1.1.1.30 | Bdh1 or Bdh1 or Bdh1 | -

Subsystem: Butanoate Metabolism